A biosynthetic gene cluster
Organism: Streptomyces hygroscopicus subsp. jinggangensis (NCBI taxon 311982)
Biosynthetic class: other, cyclitol; saccharide
Locus: DQ164098.1. Evidence linking the locus to the compound: Knock-out studies; Enzymatic assays; Heterologous expression; Gene expression correlated with compound production
Annotation: completeness complete, quality questionable.

Genes, in cluster order
- ABA41524.1 (400 aa, - strand): integrase. predicted role: other
- ABA41525.1 (391 aa, + strand): transposase. predicted role: other
- ABA41500.1 (276 aa, - strand): transposase
- valO (ABA41501.1; 221 aa, - strand): phosphatase/phosphohexomutase. predicted role: biosynthetic, additional
- valN (ABA41502.1; 331 aa, - strand): dehydrogenase. predicted role: biosynthetic, additional; domains ADH_N
- valM (ABA41503.1; 424 aa, - strand): aminotransferase. predicted role: biosynthetic, additional; domain order Aminotran_3
- valL (ABA41504.1; 492 aa, - strand): trehalose-6-phosphate synthase
- valK (ABA41505.1; 324 aa, - strand): dTDP-4-dehydrorhamnose reductase. predicted role: biosynthetic, additional; domains RmlD_sub_bind
- valA (ABA41506.1; 414 aa, + strand): 2-epi-5-epi-valiolone synthase. predicted role: biosynthetic; domains salQ, ValA, DHQ_synthase
- valB (ABA41507.1; 373 aa, + strand): glucose-1-phosphate adenylyltransferase. predicted role: biosynthetic, additional; domains NTP_transf_3
- valC (ABA41526.1; 351 aa, + strand): glucokinase. predicted role: other
- valD (ABA41508.1; 451 aa, + strand): ValD
- valE (ABA41509.1; 331 aa, + strand): oxidoreductase. predicted role: biosynthetic, additional; domains 2OG-FeII_Oxy
- valF (ABA41510.1; 401 aa, + strand): oxidoreductase. predicted role: biosynthetic, additional
- valG (ABA41511.1; 422 aa, + strand): glucosyltransferase. predicted role: biosynthetic, additional; domains Glycos_transf_2
- valH (ABA41512.1; 398 aa, + strand): transport protein
- valI (ABA41513.1; 611 aa, + strand): glycosyl hydrolase
- valJ (ABA41514.1; 305 aa, + strand): oxidoreductase. predicted role: biosynthetic, additional; domains 2OG-FeII_Oxy
- ABA41515.1 (204 aa, + strand): unknown
- ABA41516.1 (347 aa, + strand): unknown
- valP (ABA41517.1; 293 aa, - strand): regulatory protein. predicted role: other
- valQ (ABA41518.1; 201 aa, - strand): regulatory protein
- ABA41519.1 (191 aa, + strand): tellurium resistance protein. predicted role: other
- ABA41520.1 (451 aa, + strand): unknown
- ABA41521.1 (290 aa, - strand): unknown
- ABA41522.1 (308 aa, - strand): esterase. predicted role: biosynthetic, additional
- ABA41523.1 (349 aa, - strand): cytochrome P450 hydroxylase. predicted role: biosynthetic, additional; domains p450

References: PMID 16632251, PMID 16151088, PMID 17335096, PMID 18563934, PMID 19477421

This cluster makes validamycin A (MIBiG BGC0000722).

Compounds
- validamycin A: C20H35NO13, 497.2108 Da; SMILES C1[C@@H]([C@H]([C@@H](C([C@H]1N[C@H]2C=C([C@H]([C@@H]([C@H]2O)O)O)CO)O)O)O[C@H]3C(C([C@@H](C(O3)CO)O)O)O)CO; bioactivity: antibacterial, antifungal; structure evidence: NMR; database ids npatlas:NPA021209